Pathway figure: Visual representation of the target-pathway network
Paper: Network Pharmacology and Molecular Docking Reveal Neuroprotective Potential of Ligusticum wallichii in Alzheimer’s Disease Therapy. Chanjuan Zhou, et al. Neuropsychiatr Dis Treat. 2025;21(NA). PMC12669057, F7
Possible Homo sapiens genes, matched automatically to the figure's text: AR, RET, CHRM2, KDR, LYN, EGFR, FLT3, TH, CYP2C19, DRD2

Caption: Visual representation of the target-pathway network. Nodes represent target genes and KEGG pathways, with edges indicating gene–pathway associations. Elliptical nodes represent pathways, while rectangular nodes represent target genes. A color scale from light yellow to orange reflects increasing pathway relevance
